A drug

Properties
- Formula: C55H78FN9O8
- Exact mass: 1011.5957
- Mol weight: 1012.26

Efficacy
- Antineoplastic

Targets
- KRAS* [HSA_VAR:3845v1]

Pathways of the targets
- Ras signaling pathway (hsa04014)
- PI3K-Akt signaling pathway (hsa04151)
- Pathways in cancer (hsa05200)

This drug is Elironrasib (USAN/INN).
KEGG drug D13266

Classification
- Target-based classification of drugs > Not elsewhere classified > Environmental information processing > G protein > KRAS* [HSA_VAR:3845v1]

Comment
- Treatment of patients with advanced solid tumors harboring RAS G12C mutations

Cross-references
- CAS: 2641998-63-0
- PubChem: 527701169
